ankyrin repeat domain-containing protein 26
KEGG ortholog K25138
Symbol: ANKRD26

Diseases
* Thrombocytopenia (THC) (H00978)

Functional classification
* KEGG Orthology (KO) > Brite Hierarchies > Protein families: signaling and cellular processes > Cilium and associated proteins
* Cilium and associated proteins > Primary cilia and associated proteins > Other primary cilia associated proteins

Genes in model organisms
* Homo sapiens (human): ANKRD26
* Mus musculus (house mouse): Ankrd26
* Rattus norvegicus (rat): Ankrd26
* Danio rerio (zebrafish): aard

References
* Pippucci T et al. Mutations in the 5' UTR of ANKRD26, the ankirin repeat domain 26 gene, cause an autosomal-dominant form of inherited thrombocytopenia, THC2. Am J Hum Genet 88:115-20 (2011) doi:10.1016/j.ajhg.2010.12.006
